Reaction: Phosphatidylglycerol + a 1,2-diacyl-3-O-[alpha-D-glucosyl-(1-> 2)-alpha-D-glucosyl]-sn-glycerol = 1,2-Diacyl-sn-glycerol + Glycerophosphoglycoglycerolipid
Mass and charge balanced.

The same reaction in each source database:
- KEGG: Phosphatidylglycerol + alpha-Kojibiosyldiacylglycerol <=> 1,2-Diacyl-sn-glycerol + Glycerophosphoglycoglycerolipid

Names: phosphatidylglycerol:Glc-alpha1->2Glc-alpha1->3acyl2Gro glycerophosphotransferase; phosphatidylglycerol--membrane-oligosaccharide glycerophosphotransferase
EC numbers: 2.7.8.20 (phosphatidylglycerol--membrane-oligosaccharide glycerophosphotransferase)
Source identifiers: KEGG R10849
MetaNetX MNXR114164
